Sco-GEM: thymine degradation
Organism: Streptomyces coelicolor A3(2)
1 reaction and 2 genes.
The model file names no subsystems; reactions are grouped by the subsystem or pathway that their identifiers have in BiGG, VMH, KEGG or MetaCyc, so a group may be only a fragment of its pathway.

1. 3-amino-isobutyrate synthase;beta-ureidopropionase;3-ureido-isobutyrate amidohydrolase, EC 3.5.1.6
   (R)-3-ureido-isobutanoate + H2O + 2 H+ => (R)-3-amino-2-methylpropanoate + CO2 + Ammonium  (cytoplasm)
   Genes: SC1A6.03 or G_SCO6411